EC 3.1.4.48: dolichylphosphate-glucose phosphodiesterase (BRENDA)
KEGG pathways: N-Glycan biosynthesis

Protein:
- cellular slime mold, strain NC-4; Dictyostelium discoideum [Crean 1984]

Substrates and products:
- dolichyl beta-D-glucosyl phosphate + H2O -> dolichyl phosphate + D-glucose; Dictyostelium discoideum [Crean 1984]

Metals and ions:
- Ca2+ (less than 10% of the activation with Mn2+); Dictyostelium discoideum [Crean 1984]
- Mg2+ (less than 10% of the activation with Mn2+); Dictyostelium discoideum [Crean 1984]
- Mn2+ (dependent on, can activate in presence of potassium phosphate, Km for MnCl2 less than 1 mM); Dictyostelium discoideum [Crean 1984]

Activators (+):
- Triton X-100; Dictyostelium discoideum [Crean 1984]

Inhibitors (-):
- not markedly inhibited by alpha-or beta-glucosides or by nucleotides, exhibits a very low capacity to transfer glucose to endogenous oligosaccharide-lipid or protein acceptors in presence of EDTA, MgCl2 or CaCl2; Dictyostelium discoideum [Crean 1984]
- PCMB (completely inhibited by 1 mM); Dictyostelium discoideum [Crean 1984]
- UDP-GlcUA (most effective inhibitor, 0.025-0.050 mM, 50% inhibition); Dictyostelium discoideum [Crean 1984]

pH optimum:
- 5.5-6; Dictyostelium discoideum [Crean 1984]

Temperature optimum:
- 27-30 °C; Dictyostelium discoideum [Crean 1984]

References:
[Crean 1984] Crean, E.V. Synthesis and degradation of dolichyl phosphoryl glucose by the cellular slime mold, Dictyostelium discoideum (1984), Biochim. Biophys. Acta, 792, 149-157.